mir-219
Signalling relations curated in SPIKE. Organism: Homo sapiens.

Family with members: MIR219A2, MIR219A1
Downstream: mir-219 inhibits (-) CAMK2G [Kocerha 2009, PMID 19196972]